RHO1 GDP-GTP exchange protein 1 (ROM1, UniProt P53046)

Organism: Saccharomyces cerevisiae S288C

Function:
Guanine nucleotide exchange factor (GEF) for Rho1p; mutations are synthetically lethal with mutations in rom2, which also encodes a GEP; ROM1 has a paralog, ROM2, that arose from the whole genome duplication. - Yeast Genome

Regulation:
Protein SLG1 activates (+) RHO1 GDP-GTP exchange protein 1
Cell wall integrity and stress response component 3 activates (+) RHO1 GDP-GTP exchange protein 1
Cell wall integrity and stress response component 2 activates (+) RHO1 GDP-GTP exchange protein 1
Protein MTL1 activates (+) RHO1 GDP-GTP exchange protein 1
Cell wall integrity sensor MID2 activates (+) RHO1 GDP-GTP exchange protein 1
RHO1 GDP-GTP exchange protein 1 activates (+) GTP-binding protein RHO1
PIP2(18:0/20:4(5Z,8Z,11Z,14Z)) activates (+) RHO1 GDP-GTP exchange protein 1